A human gene variant entry

Variations:
  mutations; OmimVar: 300610

Networks:
  Spliceosome (nt06547)

Diseases:
  X-linked syndromic intellectual developmental disorder (H00658)

This variant is HNRNPH2 mutation.
KEGG variant 3188v1, Homo sapiens
Type: Loss of function
Gene: HNRNPH2  heterogeneous nuclear ribonucleoprotein H2

References:
  Bain JM et al. Variants in HNRNPH2 on the X Chromosome Are Associated with a Neurodevelopmental Disorder in Females. Am J Hum Genet 99:728-734 (2016) PMID:27545675
